A drug group

Class
* Antineoplastic
* DG01585  Estrogen receptor antagonist
* DG01620  Tamoxifene-type antineoplastic
* Hormonal agent
* DG01619  Estrogen receptor antagonist/modulator
* Metabolizing enzyme substrate
* DG01633  CYP3A/CYP3A4 substrate
* DG02913  CYP3A4 substrate

This drug group is Toremifene.
KEGG drug group DG00735

Members
* D08620  Toremifene (INN)
* D00967  Toremifene citrate (JAN/USAN)  <JP/US>

Comment
* ATC code: L02BA02
